Curated chemical-gene interactions, Comparative Toxicogenomics Database
Organism: Ovis aries

The compound affects the folding of protein:
- PRNP (PMID 16855791)

Compound: cupric chloride (MeSH C029892)
